Organism: Legionella pneumophila (strain Paris)

Member: Glucose-6-phosphate isomerase, gene pgi (lpp0825), UniProt Q5X6Y8, EC 5.3.1.9
  alpha-D-glucose 6-phosphate = beta-D-fructose 6-phosphate [RHEA:11816]
  Location: Cytoplasm
  Function: Catalyzes the reversible isomerization of glucose-6-phosphate to fructose-6-phosphate.
  Evidence for the pathway: by sequence model
Member: Triosephosphate isomerase, gene tpiA (lpp2838), UniProt Q5X1A5, EC 5.3.1.1
  D-glyceraldehyde 3-phosphate = dihydroxyacetone phosphate [RHEA:18585]
  Location: Cytoplasm
  Function: Involved in the gluconeogenesis. Catalyzes stereospecifically the conversion of dihydroxyacetone phosphate (DHAP) to D-glyceraldehyde-3-phosphate (G3P).
  Evidence for the pathway: by sequence model

Pathway: gluconeogenesis (carbohydrate biosynthesis) in Legionella pneumophila (strain Paris).
